Organism: Burkholderia ambifaria (strain ATCC BAA-244 / DSM 16087 / CCUG 44356 / LMG 19182 / AMMD) (Burkholderia cepacia (strain AMMD))

Sub-pathway: menaquinol from 1,4-dihydroxy-2-naphthoate
Step 2 of 2: Ubiquinone/menaquinone biosynthesis C-methyltransferase UbiE, gene ubiE (Bamb_2783), UniProt Q0BBY4, EC 2.1.1.163, 2.1.1.201
  a 2-demethylmenaquinol + S-adenosyl-L-methionine = a menaquinol + S-adenosyl-L-homocysteine + H(+) [RHEA:42640]
  a 2-methoxy-6-(all-trans-polyprenyl)benzene-1,4-diol + S-adenosyl-L-methionine = a 5-methoxy-2-methyl-3-(all-trans-polyprenyl)benzene-1,4-diol + S-adenosyl-L-homocysteine + H(+) [RHEA:28286]
  Function: Methyltransferase required for the conversion of demethylmenaquinol (DMKH2) to menaquinol (MKH2) and the conversion of 2-polyprenyl-6-methoxy-1,4-benzoquinol (DDMQH2) to 2-polyprenyl-3-methyl-6-methoxy-1,4-benzoquinol (DMQH2).
  Evidence for the pathway: by sequence model

Pathway: menaquinone biosynthesis (quinol/quinone metabolism) in Burkholderia ambifaria (strain ATCC BAA-244 / DSM 16087 / CCUG 44356 / LMG 19182 / AMMD) (Burkholderia cepacia (strain AMMD)).
